2,2'-Dipyridyl
organism not stated, Comparative Toxicogenomics Database, MeSH D015082

Interactions in context:
- 2,2'-Dipyridyl inhibits the reaction [ferrous chloride results in increased hydroxylation of EPAS1 protein] (PMID 12606543)
- [2,2'-Dipyridyl inhibits the reaction [ferrous chloride results in increased hydroxylation of EPAS1 protein]] inhibits the reaction [EPAS1 protein binds to VHL protein] (PMID 12606543)

Effects on cell and tissue processes:
- [[Copper binds to phthalic acid binds to 2,2'-Dipyridyl] which co-treated with imidazole] results in increased hydrogen peroxide catabolic process (PMID 22659117)
- [Copper binds to phthalic acid binds to 2,2'-Dipyridyl] which results in increased removal of superoxide radicals (PMID 22659117)
- [[Copper binds to phthalic acid binds to 2,2'-Dipyridyl] which results in increased removal of superoxide radicals] which results in increased chemical synthesis of Hydrogen Peroxide (PMID 22659117)
